MNXR179793: R_geranylgeranyl_reductase

Reaction: NADP(+) (MNXM5) + phytyl diphosphate (MNXM741281) = (2E,6E,10E)-geranylgeranyl diphosphate (MNXM728266) + NADPH (MNXM738702)
Not balanced or not checked.
Compounds:
- NADP(+) (MNXM5; chebi:58349), C21H25N7O17P3, charge -3, SMILES NC(=O)C1=CC=C[N+]([C@@H]2O[C@H](COP(=O)([O-])OP(=O)([O-])OC[C@H]3O[C@@H](N4C=NC5=C4N=CN=C5N)[C@H](OP(=O)([O-])[O-])[C@@H]3O)[C@@H](O)[C@H]2O)=C1
- phytyl diphosphate (MNXM741281; chebi:75434), C20H39O7P2, charge -3, SMILES C/C(=C\COP(=O)([O-])OP(=O)([O-])[O-])CCC[C@H](C)CCC[C@H](C)CCCC(C)C
- (2E,6E,10E)-geranylgeranyl diphosphate (MNXM728266; chebi:58756), C20H33O7P2, charge -3, SMILES CC(C)=CCC/C(C)=C/CC/C(C)=C/CC/C(C)=C/COP(=O)([O-])OP(=O)([O-])[O-]
- NADPH (MNXM738702; chebi:57783), C21H26N7O17P3, charge -4, SMILES NC(=O)C1=CN([C@@H]2O[C@H](COP(=O)([O-])OP(=O)([O-])OC[C@H]3O[C@@H](N4C=NC5=C4N=CN=C5N)[C@H](OP(=O)([O-])[O-])[C@@H]3O)[C@@H](O)[C@H]2O)C=CC1

The same reaction in each source database:
- ModelSEED rxn31424 (R_geranylgeranyl_reductase; R_R02063_c): NADPH + 5 H+ + Geranylgeranyl diphosphate = NADP + Phytyl diphosphate
